Organism: Escherichia coli K-12 MG1655
Source: RegulonDB 14.5
Location: 4252506-4253888, forward strand
Promoter sequences: the transcription start is the capital letter

Genes in order:
1. ubiC (b4039): chorismate lyase
2. ubiA (b4040): 4-hydroxybenzoate octaprenyltransferase

Transcription units:
- ubiC, ubiA, from promoter ubiCp (sigma70), start -63 from ubiC, sequence ttttaccacttcatgcgattgttgcgtttttgttgcgtattagatcacttaatttgctttAcatctcccgtaaacactttt; repressed by ArcA-phosphorylated, NarL-phosphorylated, IHF, FNR. Unrated evidence, PMID 1644758, 8366060, 15699038, 9315722, 15902464.

Operon: ubiCA
